PIK3CB (Homo sapiens): relations recorded in Recon X
Pathway Commons derived these pairs by rule from the database's reactions. Any PMIDs belong to those reactions, and may not test the pair.

PIK3CB catalyses a step that follows the step catalysed by CDIPT [PMID 2425833, 7624799, 7628435, 7713498, 8246984, 9113989 and 3 more]; INPP5B [PMID 7624799, 7713498, 7721860, 7761412, 8246984, 9113989 and 5 more]; INPP5E [PMID 7624799, 7713498, 7721860, 7761412, 8246984, 9113989 and 5 more]; OCRL [PMID 7624799, 7713498, 7721860, 7761412, 8246984, 9113989 and 5 more]; PI4K2A [PMID 164238, 2174051, 7624799, 7713498, 8246984, 8662589 and 23 more]; PI4KB [PMID 164238, 2174051, 7624799, 7713498, 8246984, 8662589 and 10 more]; PIK3C2A [PMID 9043658, 9211928, 10358929, 11493657]; PIK3C2B [PMID 9043658, 9211928, 10358929, 11493657]; PIK3C2G [PMID 9043658, 9211928, 10358929, 11493657]; PIK3C3 [PMID 9043658, 9211928, 10358929, 11493657]; PIK3CA [PMID 9043658, 9211928, 10358929, 11493657]; PIK3CG [PMID 9043658, 9211928, 10358929, 11493657]; PIP4K2A [PMID 164238, 1374684, 1381348, 2174051, 2466336, 2538472 and 130 more]; PIP4K2B [PMID 164238, 1374684, 1381348, 2174051, 2466336, 2833705 and 129 more]; PIP4K2C [PMID 164238, 1374684, 1381348, 2174051, 2466336, 2833705 and 129 more]; PIP5K1A [PMID 164238, 1374684, 1381348, 1652056, 2170402, 2174051 and 172 more]; PIP5K1B [PMID 164238, 1374684, 1381348, 1652056, 2174051, 2466336 and 175 more]; PIP5K1C [PMID 164238, 1374684, 1381348, 1652056, 2174051, 2466336 and 175 more]; PLD2 [PMID 3135804, 7624799, 7628435, 7713498, 8246984, 9113989 and 3 more]; SYNJ1 [PMID 7624799, 7713498, 7721860, 7761412, 8246984, 9113989 and 24 more]; SYNJ2 [PMID 7624799, 7713498, 7721860, 7761412, 8246984, 9113989 and 24 more].
PIK3CB catalyses a step that precedes the step catalysed by INPP5A [PMID 2174051, 7624799, 7713498, 8246984, 9113989, 10358929 and 2 more]; INPP5B [PMID 1718960, 2174051, 7624799, 7713498, 8246984, 9113989 and 5 more]; INPP5D [PMID 1374684, 1381348, 1652056, 2174051, 2466336, 2833705 and 171 more]; INPP5E [PMID 2174051, 7624799, 7713498, 8246984, 9113989, 10358929 and 5 more]; INPPL1 [PMID 1374684, 1381348, 1652056, 2174051, 2466336, 2833705 and 171 more]; PI4K2A [PMID 7624799, 7628435, 7713498, 8246984, 9113989, 9211928 and 5 more]; PI4KB [PMID 7624799, 7628435, 7713498, 8246984, 9113989, 9211928 and 5 more]; PIP4K2A [PMID 7624799, 7628435, 7713498, 8246984, 9113989, 9211928 and 6 more]; PIP4K2B [PMID 7624799, 7628435, 7713498, 8246984, 9113989, 9211928 and 6 more]; PIP4K2C [PMID 7624799, 7628435, 7713498, 8246984, 9113989, 9211928 and 6 more]; PIP5K1A [PMID 1850246, 1851250, 2174884, 7624799, 7628435, 7713498 and 26 more]; PIP5K1B [PMID 1850246, 1851250, 2174884, 7624799, 7628435, 7713498 and 26 more]; PIP5K1C [PMID 1850246, 1851250, 2174884, 7624799, 7628435, 7713498 and 26 more]; SYNJ1 [PMID 2174051, 7624799, 7713498, 8246984, 8552192, 9113989 and 5 more]; SYNJ2 [PMID 2174051, 7624799, 7713498, 8246984, 9113989, 9388224 and 5 more].
PIK3CB controls consumption of 1-phosphatidyl-1D-myo-inositol 4,5-bisphosphate [PMID 2174051, 7624799, 7713498, 8246984, 9113989, 10508235 and 14 more]; 1-phosphatidyl-1D-myo-inositol 4-phosphate(3-) [PMID 7624799, 7713498, 8246984, 9113989, 9337861, 9830063 and 1 more]; 1-phosphatidyl-1D-myo-inositol 5-phosphate(3-) [PMID 10358929]; 1-phosphatidyl-1D-myo-inositol(1-) [PMID 7624799, 7628435, 7713498, 8246984, 9113989, 9337861 and 2 more].
PIK3CB controls production of 1-phosphatidyl-1D-myo-inositol 3,4,5-trisphosphate(7-) [PMID 1374684, 1381348, 2174051, 2466336, 2833705, 7543144 and 118 more]; 1-phosphatidyl-1D-myo-inositol 3,4-bisphosphate(5-) [PMID 7624799, 7713498, 8246984, 9113989, 9337861, 9830063 and 1 more]; 1-phosphatidyl-1D-myo-inositol 3,5-bisphosphate(5-) [PMID 10358929]; 1-phosphatidyl-1D-myo-inositol 3-phosphate(3-) [PMID 7624799, 7628435, 7713498, 8246984, 9113989, 9337861 and 2 more].
PIK3CB is in a complex with PIK3R1 [PMID 10372961, 10508235, 11114738, 13678960, 14681455, 15689573 and 7 more]; PIK3R2 [PMID 10372961, 10508235, 14681455, 15996891, 16307172, 16621671 and 4 more]; PIK3R3 [PMID 14681455, 20379207, 24587488, 26140278].